Cystathionine + Succinate <=> O-Succinyl-L-homoserine + L-Cysteine
KEGG reaction R02508

## Equation
Cystathionine + Succinate <=> O-Succinyl-L-homoserine + L-Cysteine

## Compounds
- Succinate (C00042, C4H6O4)
- L-Cysteine (C00097, C3H7NO2S)
- Cystathionine (C00542, C7H14N2O4S)
- O-Succinyl-L-homoserine (C01118, C8H13NO6)

## Substrate-product pairs
- Succinate / O-Succinyl-L-homoserine (RC00020)
- L-Cysteine / Cystathionine (RC00069)
- Cystathionine / O-Succinyl-L-homoserine (RC02866)

## Enzymes
- 4.2.99.10 Transferred to (EC 2.5.1.48)

## Orthologs
- cystathionine gamma-synthase (metB, K01739): budding yeast STR2, HSU1, YML082W; Arabidopsis AT1G33320, MTO1; E. coli metB
